Curated chemical-gene interactions, Comparative Toxicogenomics Database
Organism: organism not stated

Interactions in context:
- the compound inhibits the reaction [DLG4 protein binds to NOS1 protein] (PMID 34428447)

Compound: PCC-0105002 (MeSH C000720847)
